# Deleted entry
EC 1.99.1.4
Class: Oxidoreductases > Other enzymes using O2 as oxidant (deleted subclass) > Hydroxylases (now covered by EC 1.14)

Comment
  Deleted entry: tryptophan 5-hydroxylase

History
  EC 1.99.1.4 created 1961, deleted 1965
